PSMD10: innate immunity interactions
Curated in InnateDB. Organism: Homo sapiens.

- CREBBP interacts with PSMD10 (physical association; PSMD10 dna). chromatin immunoprecipitation assay, hepatoma cell line, PMID 25294684
- EP300 interacts with PSMD10 (physical association; PSMD10 dna). chromatin immunoprecipitation assay, hepatoma cell line, PMID 25294684
- NFYA interacts with PSMD10 (physical association; PSMD10 dna). chromatin immunoprecipitation assay, hepatoma cell line, PMID 25294684
- NFYB interacts with PSMD10 (physical association; PSMD10 dna). chromatin immunoprecipitation assay, hepatoma cell line, PMID 25294684
- ZFAND2B interacts with PSMD10 (physical association). anti tag coimmunoprecipitation, epithelial cell, embryonic kidney cell line, PMID 26186194